PPIL4 (peptidylprolyl isomerase (cyclophilin)-like 4)
Signalling relations curated in SPIKE. Organism: Homo sapiens.

- Interacts with: SMAD5 (IP) [PMID 15231748, 16189514]